enabled by XRN1 Scer
GO-CAM causal activity model. Organism: Saccharomyces cerevisiae S288C.
Gene products: XRN1

Activities:
1. activity of XRN1 [mutant phenotype: PMID 33258404]
   is causally upstream of or within step 2 (positive regulation of transcription initiation by RNA polymerase II) [mutant phenotype: PMID 33258404]
2. positive regulation of transcription initiation by RNA polymerase II
   part of: cellular response to osmotic stress [PMID 33258404]